Target: SLC44A3
Organism: Homo sapiens
Identifier: Q8N4M1
Protein name: Choline transporter-like protein 3

Regulation collected from pathway and interaction resources:
- TRIM28 (Transcription intermediary factor 1-beta) regulates transcription of SLC44A3 [PAZAR; PMID 17542650]

Intercellular roles and location: cell surface, receptor, transmembrane, transporter